Cndp1 (MGI:MGI:2451097)
Organism: Mus musculus
Type: Gene Ontology causal activity model

Annotated activities:
- Cndp1 has dipeptidase activity [sequence orthology: PMID 12473676]
- Cndp1 acts causally upstream of or within regulation of protein metabolic process [sequence orthology: PMID 24891507]
- Cndp1 acts causally upstream of or within proteolysis [sequence orthology: PMID 24891507]
Other statements:
- Cndp1 (located in cytosol) [direct assay: PMID 24891507]